TP73
Organism: Homo sapiens
Identifier: O15350
Protein name: Tumor protein p73

Regulation collected from pathway and interaction resources:
ABL1 (Tyrosine-protein kinase ABL1) activates TP73 [ACSN, BioGRID, CancerCellMap, Cui2007, DOMINO, HINT, HPRD, HPRD-phos, LMPID, NCI-PID, NetPath, PhosphoPoint, PhosphoSite, REACH, RLIMS-P, SIGNOR, SPIKE, SignaLink3, Sparser, Wang, dbPTM, iPTMnet, phosphoELM; PMID 15459660, 19788416, 21051857, 21199784, 21435002, 10391250, 10391251, 12070014, 11278685, 19442657, 25893286, 10391249, 11223036, 17535448, 20057499, 20195489, 21188172, 22469882, 23318434, 25666857, 26512706, 27294865, 28690977, 29755130, 32971841, 33921128, 10391235, 15686624, 20841568, 18988627, 23331499]
MDM2 (E3 ubiquitin-protein ligase Mdm2) inhibits TP73 [BioGRID, DIP, HINT, HPRD, Lit-BM-17, SIGNOR; PMID 10321734, 19218448, 10207051, 10435614, 10469568, 21088494, 25301064, 25591003, 26025930, 11223036, 18499675, 20588255, 21261729, 25417702, 17700533]
ITCH (E3 ubiquitin-protein ligase Itchy homolog) inhibits (majority of sources) or activates TP73 [ACSN, DIP, DOMINO, ELM, HINT, HPRD, InnateDB, IntAct, LMPID, Lit-BM-17, SIGNOR, SPIKE, Wang; PMID 10940313, 11318614, 16861923, 18628966, 21107885, 21383157, 17592138, 15678106, 11278685, 37219487, 20855944, 17110958, 21093410, 19788416]
YAP1 (Transcriptional coactivator YAP1) activates TP73 [BioGRID, DOMINO, ELM, HINT, HPRD, IntAct, LMPID, Lit-BM-17, SIGNOR, SPIKE; PMID 27292796, 11278685, 15678106, 15893728, 25283809, 35044719, 37219487, 18280240, 17110958, 18640976, 19111660, 21808241, 17889669, 19788416]
EP300 (Histone acetyltransferase p300) activates TP73 [ACSN, DIP, HINT, HPRD, IntAct, Lit-BM-17, MPPI, NCI-PID, SPIKE, Wang; PMID 11804596, 12660246, 19407812, 19788416, 19218448, 10648616, 15175157, 15454570, 15893728, 18663001, 25675294, 16998810]
KAT2B (Histone acetyltransferase KAT2B) activates TP73 [ACSN, HPRD, Lit-BM-17, Wang; PMID 11804596, 12660246, 19407812, 19788416, 14614455, 18663001]
TP53 (Cellular tumor antigen p53) activates TP73 [BioGRID, HINT, HPRD, SPIKE, Wang; PMID 21508668, 9891077, 11238924, 9802988, 18431400]
E2F1 (Transcription factor E2F1) activates TP73 [ACSN, SPIKE, Wang; PMID 11937641, 15210709, 11988839, 17488475]
PLK1 (Serine/threonine-protein kinase PLK1) inhibits (majority of sources) or activates TP73 [NCI-PID, PhosphoSite, REACH, RLIMS-P, SIGNOR, Sparser, Wang, dbPTM, iPTMnet; PMID 18174154, 18418051, 22084676, 23948487]
SIRT1 (NAD-dependent protein deacetylase sirtuin-1) inhibits TP73 [InnateDB, IntAct, NCI-PID, Wang; PMID 16998810, 10648616, 11804596, 15175157]
AURKA (Aurora kinase A) inhibits TP73 [IntAct, PhosphoSite, RLIMS-P, SIGNOR, Sparser, iPTMnet; PMID 22340593, 33375680, 33451333]
CDK1 (Cyclin-dependent kinase 1) inhibits TP73 [HPRD, HPRD-phos, PhosphoPoint, PhosphoSite, REACH, SIGNOR, Wang, iPTMnet, phosphoELM; PMID 12676926, 15985436, 17620410]
CDK2 (Cyclin-dependent kinase 2) inhibits TP73 [HPRD, HPRD-phos, PhosphoPoint, PhosphoSite, SIGNOR, Wang, iPTMnet, phosphoELM; PMID 12676926, 15985436, 22002055]
CHEK1 (Serine/threonine-protein kinase Chk1) activates TP73 [NCI-PID, PhosphoPoint, PhosphoSite, REACH, SIGNOR, Sparser, Wang, iPTMnet, phosphoELM; PMID 14585975, 22084676, 23508805]
CSNK2A2 (Casein kinase II subunit alpha') acts on TP73 [PhosphoSite; PMID 18174154, 18418051, 25379016]
PLK2 (Serine/threonine-protein kinase PLK2) inhibits TP73 [PhosphoSite, REACH, SIGNOR, Sparser, iPTMnet; PMID 26625870, 26640387, 29568868]
MAPK8 (Mitogen-activated protein kinase 8) activates TP73 [HPRD, SIGNOR; PMID 15483136, 23516355]
PIN1 (Peptidyl-prolyl cis-trans isomerase NIMA-interacting 1) activates TP73 [ELM, InnateDB, LMPID, SPIKE, Wang; PMID 15175157, 16713569]
PRKCD (Protein kinase C delta type) activates TP73 [PhosphoSite, REACH, SIGNOR, iPTMnet; PMID 12097319, 21188172]
WWOX (WW domain-containing oxidoreductase) inhibits TP73 [DOMINO, HINT, HPRD, IntAct, SPIKE, Wang; PMID 15070730, 30285739]
ACOX1 (Peroxisomal acyl-coenzyme A oxidase 1) inhibits TP73 [SIGNOR; PMID 31401980]
CASP3 (Caspase-3) activates TP73 [SPIKE; PMID 18362891]
CASP8 (Caspase-8) activates TP73 [SPIKE; PMID 18362891]
CCNB1+CDK1 complex inhibits TP73 [SIGNOR; PMID 12676926]
CCNE2+CDK2 complex inhibits TP73 [SIGNOR; PMID 12676926]
CHUK (Inhibitor of nuclear factor kappa-B kinase subunit alpha) activates TP73 [SIGNOR; PMID 22084676]
CUL1+RBX1+SKP1 complex inhibits TP73 [SIGNOR; PMID 19581926]
FBXO45 (F-box/SPRY domain-containing protein 1) inhibits (majority of sources) or activates TP73 [ACSN, SIGNOR, Wang; PMID 19581926]
HCK (Tyrosine-protein kinase HCK) acts on TP73 [PhosphoSite, RLIMS-P, dbPTM, iPTMnet; PMID 17535448]
HECW2 (E3 ubiquitin-protein ligase HECW2) activates TP73 [HPRD, SIGNOR; PMID 12890487]
HIPK2 (Homeodomain-interacting protein kinase 2) acts on TP73 [HPRD, PhosphoPoint; PMID 11925430]
IKBKB (Inhibitor of nuclear factor kappa-B kinase subunit beta) acts on TP73 [Lit-BM-17, PhosphoSite; PMID 21482671]
PLK3 (Serine/threonine-protein kinase PLK3) inhibits (majority of sources) or activates TP73 [SIGNOR, Wang; PMID 19490146]
PMS2 (Mismatch repair endonuclease PMS2) activates TP73 [SPIKE; PMID 18768816]
PRKAA1 (5'-AMP-activated protein kinase catalytic subunit alpha-1) acts on TP73 [PhosphoSite, iPTMnet; PMID 24874608]
PRKCA (Protein kinase C alpha type) activates TP73 [PhosphoSite, SIGNOR, iPTMnet; PMID 19158275]
PRKCB (Protein kinase C beta type) activates TP73 [PhosphoSite, SIGNOR, iPTMnet; PMID 19158275]
RCHY1 (RING finger and CHY zinc finger domain-containing protein 1) activates TP73 [BioGRID, Wang; PMID 35857842]
RPL11 (Large ribosomal subunit protein uL5) activates TP73 [SIGNOR; PMID 25301064]
RPL5 (Large ribosomal subunit protein uL18) activates TP73 [SIGNOR; PMID 25301064]
SRC (Proto-oncogene tyrosine-protein kinase Src) acts on TP73 [PhosphoSite, REACH, RLIMS-P, dbPTM; PMID 17535448]
UBE4B (Ubiquitin conjugation factor E4 B) inhibits TP73 [SPIKE, Wang; PMID 16170377]
WWP1 (NEDD4-like E3 ubiquitin-protein ligase WWP1) inhibits TP73 [SIGNOR; PMID 25071155]
WWP2 (NEDD4-like E3 ubiquitin-protein ligase WWP2) inhibits TP73 [SIGNOR; PMID 25071155]
Signalling regulators without a cited paper, each acts on TP73: A0A173G4P4 [iPTMnet]
Signalling regulators without a cited paper, each inhibits TP73: CCNA2, CCNE2 [Wang]
Signalling regulators without a cited paper, each activates TP73: MAPK11, MAPK14, TFDP1, TFDP2 [Wang]
E2F1 (Transcription factor E2F1) induces transcription of TP73 [ARACNe-GTEx, DoRothEA-A, ExTRI, IntAct, NTNU.Curated, PAZAR, RegNetwork, TFactS, TRED, TRRUST, DoRothEA confidence A; PMID 11101847, 11115495, 11988839, 12766778, 12789260, 14602923, 15210709, 17980704, 18029729, 18521084, 18660752, 19188449, 19363520, 21310950, 22952705]
TP53 (Cellular tumor antigen p53) induces transcription of TP73 [DoRothEA-A, DoRothEA-reviews, ExTRI, FANTOM4, HOCOMOCO, KEGG, PAZAR, ReMap, RegNetwork, TFactS, TRED, TRRUST, DoRothEA confidence A; PMID 11238924, 12101410, 16835297, 16990849, 17693405, 17822668, 21394211, 22952705]
EGR1 (Early growth response protein 1) induces transcription of TP73 [DoRothEA-A, ExTRI, HTRI, HTRIdb, JASPAR, PAZAR, RegNetwork, TRED, TRRUST, DoRothEA confidence A; PMID 10574463, 16990849, 17822668]
YY1 (Transcriptional repressor protein YY1) induces transcription of TP73 [ExTRI, NTNU.Curated, TFactS, TRRUST, DoRothEA confidence A; PMID 17980704, 18029729]
AR (Androgen receptor) regulates transcription of TP73 [HTRIdb; PMID 20610535]
E2F3 (Transcription factor E2F3) induces transcription of TP73 [DoRothEA-A, ExTRI, HTRI, HTRIdb, RegNetwork, TRED, DoRothEA confidence A; PMID 15210709]
E2F4 (Transcription factor E2F4) represses transcription of TP73 [ExTRI, NTNU.Curated, RegNetwork, TRED, DoRothEA confidence D; PMID 12789260]
EP300 (Histone acetyltransferase p300) induces transcription of TP73 [TRRUST; PMID 11115495]
JUN (Transcription factor Jun) induces transcription of TP73 [TRRUST, DoRothEA confidence D; PMID 15302867]
KAT2B (Histone acetyltransferase KAT2B) induces transcription of TP73 [TRRUST; PMID 19188449]
MYC (Myc proto-oncogene protein) induces transcription of TP73 [TRRUST, DoRothEA confidence D; PMID 11115495]
SIRT1 (NAD-dependent protein deacetylase sirtuin-1) induces transcription of TP73 [TRRUST; PMID 19188449]
ZEB1 (Zinc finger E-box-binding homeobox 1) represses transcription of TP73 [ExTRI, NTNU.Curated; PMID 20807817]
Transcription factors without a cited paper, each regulates transcription of TP73: EGR2 [JASPAR, RegNetwork, TRED, DoRothEA confidence C]
hsa-miR-193a-5p targets the mRNA of TP73 [miRTarBase; PMID 21293058]
hsa-miR-205-5p targets the mRNA of TP73 [miRTarBase; PMID 22871739]
Small molecules without a cited paper, each acts on TP73: 444795, 5978, 6253 [CancerDrugsDB]
Phosphorylation at Thr27 by PLK1 [NCI-PID, PhosphoSite, REACH, RLIMS-P, SIGNOR, Sparser, dbPTM; PMID 18174154, 18418051, 22084676, 23948487]; CSNK2A2 [PhosphoSite]
Phosphorylation at Tyr28 by SRC [PhosphoSite, REACH, RLIMS-P, dbPTM; PMID 17535448]; HCK [PhosphoSite, REACH, RLIMS-P, dbPTM; PMID 17535448]
Phosphorylation at Ser47 by CHEK1 [KEA, NCI-PID, PhosphoSite, REACH, SIGNOR, Sparser, phosphoELM; PMID 14585975, 22084676, 23508805]
Phosphorylation at Ser48 by PLK2 [PhosphoSite, REACH, SIGNOR, Sparser; PMID 26625870, 26640387, 29568868]
Phosphorylation at Thr86 by CDK1 [HPRD, KEA, PhosphoSite, REACH, SIGNOR, phosphoELM; PMID 12676926, 15985436, 17620410]; CCNB1 [HPRD, KEA, PhosphoSite, REACH, SIGNOR, phosphoELM; PMID 12676926, 15985436, 17620410]; CDK2 [HPRD, KEA, PhosphoSite, SIGNOR, phosphoELM; PMID 12676926]; CCNE2 [SIGNOR; PMID 12676926]
Phosphorylation at Tyr99 by ABL1 [HPRD, KEA, NCI-PID, PhosphoSite, REACH, RLIMS-P, SIGNOR, Sparser, dbPTM, phosphoELM; PMID 10391251, 10391249, 10391250, 11223036, 17535448, 20057499, 20195489, 21188172, 22469882, 23318434, 25666857, 25893286, 26512706, 27294865, 28690977, 29755130, 32971841, 33921128]
Phosphorylation at Ser235 by AURKA [PhosphoSite, RLIMS-P, SIGNOR, Sparser; PMID 22340593, 33375680, 33451333]
Phosphorylation at Ser289 by PRKCD [PhosphoSite, REACH, SIGNOR; PMID 12097319, 21188172]
Phosphorylation at Ser388 by PRKCB [PhosphoSite, SIGNOR; PMID 19158275]; PRKCA [PhosphoSite, SIGNOR; PMID 19158275]
Phosphorylation at Ser426 by PRKAA1 [PhosphoSite]
Phosphorylation at Ser471 by IKBKB [PhosphoSite]
Binding partners, no direction known: CEBPZ [HPRD, InnateDB, SPIKE; PMID 12534345]; CREBBP [BioGRID, HINT, HPRD, MPPI; PMID 11279015, 10648616]; DAXX [HINT, HPRD, Lit-BM-17; PMID 12954772, 15339933]; HMGB1 [HPRD, SPIKE; PMID 11748232, 17145710]; MDM4 [DIP, HINT, HPRD; PMID 11223036, 21088494, 33961781]; NEDD4 [HINT, HPRD, IntAct, SPIKE; PMID 15678106, 35044719, 37219487]; PFDN5 [HPRD, Lit-BM-17; PMID 11844794]; PPP1R13B [HPRD, SPIKE; PMID 14729977]; RACK1 [HPRD, Lit-BM-17, SPIKE; PMID 12761493]; SMAD2 [CancerCellMap, HPRD, NetPath, SPIKE, Wang; PMID 12732139]; SMAD3 [HPRD, NetPath; PMID 12732139]; TP53BP2 [DIP, HINT; PMID 18275817, 22917970]; TP73 [DIP, HINT, HPRD, IntAct, Lit-BM-17, NetPath; PMID 19815500, 22474346, 10961991, 11389695, 19763140, 22917970, 23892287, 27716744, 35217090, 37828008, 9802988, 10373484, 22340593, 10391251, 12732139]

Intercellular roles and location: intracellular
SIGNOR pathways: LIF in PDAC
NetPath pathways: Alpha6 Beta4 Integrin; Transforming growth factor beta (TGF-beta) receptor
SignaLink pathways: Receptor tyrosine kinase